Pathway figure: Network analysis using Ingenuity Pathway Analysis (IPA)
Paper: Mechanisms of Endothelial Cell Attachment, Proliferation, and Differentiation on 4 Types of Platinum-Based Endovascular Coils. Aditya S. Pandey, et al. World Neurosurg. ;82(5):684-695. PMC4427900, F7

Caption: Network analysis using Ingenuity Pathway Analysis (IPA). IPA analysis from differentially expressed genes shows predominant networks affected. (A) Cellular assembly and organization, cell cycle, cell morphology (green indicates down-regulated, pink represents up-regulated genes). (B) Cell signaling, nucleic acid metabolism, small molecule biochemistry.
